# UDP-D-glucose + G13052 <=> UDP + G10981
KEGG reaction R09316

Equation:
UDP-D-glucose + G13052 <=> UDP + G10981

Pathways:
* Other types of O-glycan biosynthesis (map00514)

Enzymes:
* (EC 2.4.1.-)

Orthologs:
* UDP-glucose:O-linked fucose beta-1,3-glucosyltransferase (B3GALTL, K13675): human B3GLCT

Cross-references:
* RHEA: 70546 70550
